# norR

Organism: Escherichia coli K-12 MG1655
Source: RegulonDB 14.5
Location: 2830775-2832289, reverse strand
Promoter sequences: the transcription start is the capital letter

Genes in order:
1. norR (b2709): DNA-binding transcriptional dual regulator NorR

Transcription units:
- norR, from promoter norRp, start -18 from norR, sequence ttaatgagtagtcaaaatgactatcaatcaaatggtcgatatgacaatatctatagtcaaAttgacagtgaggcaaagatg; repressed by NsrR, NorR. Weak evidence, PMID 16417519.
- norR. Weak evidence.
